Reaction: glycolate:NAD+ oxidoreductase
KEGG reaction R00717

Equation
Glycolate + NAD+ <=> Glyoxylate + NADH + H+

Compounds
  NAD+ (C00003, C21H28N7O14P2)
  NADH (C00004, C21H29N7O14P2)
  Glyoxylate (C00048, C2H2O3)
  H+ (C00080, H)
  Glycolate (C00160, C2H4O3)

Substrate-product pairs
  NAD+ / NADH (RC00001)
  Glyoxylate / Glycolate (RC00042)

Pathways
  Glyoxylate and dicarboxylate metabolism (map00630)
  Metabolic pathways (map01100)
  Microbial metabolism in diverse environments (map01120)

Enzymes
  glyoxylate reductase (EC 1.1.1.26)
  glycerate dehydrogenase (EC 1.1.1.29)

Orthologs
  glyoxylate reductase (gyaR, GOR1, K00015): budding yeast GOR1
  glycerate dehydrogenase (hprA, K00018)
  glycerate dehydrogenase (HPR1, K15893): Arabidopsis HPR

Cross-references
  RHEA: 18232
